a monoacyl-sn-glycero-3-phosphocholine (cpd41293) in ModelSEED biochemistry

formula C8H18NO6PR2, charge 0; SMILES *OC[C@H](COP(=O)([O-])OCC[N+](C)(C)C)O*

Synonyms: acyl-sn-glycerol 3-phosphocholine

ChEBI 84465

Formed in:
- 1-Alkyl-2-acetyl-sn-glycerol + a 1,2-diacyl-sn-glycero-3-phosphocholine <=> 1-O-Alkyl-2-acetyl-3-acyl-sn-glycerol + a monoacyl-sn-glycero-3-phosphocholine (rxn51922)
- 1-Acyl-sn-glycerols + a 1,2-diacyl-sn-glycero-3-phosphocholine <=> 1,3-diacyl-sn-glycerol + a monoacyl-sn-glycero-3-phosphocholine (rxn51923)
- a 1,2-diacyl-sn-glycero-3-phosphocholine + 3-acyl-sn-glycerol <=> 1,3-diacyl-sn-glycerol + a monoacyl-sn-glycero-3-phosphocholine (rxn51924)
- a 1,2-diacyl-sn-glycero-3-phosphocholine + 1-O-alkylglycerol <=> 1-O-alkyl-3-acylglycerol + a monoacyl-sn-glycero-3-phosphocholine (rxn51925)
- a 1,2-diacyl-sn-glycero-3-phosphocholine + 1-O-alkyl-2-acetylglycerol <=> 1-O-alkyl-2-acetyl-3-acylglycerol + a monoacyl-sn-glycero-3-phosphocholine (rxn51926)
- N-(Long-chain-acyl)ethanolamine + a 1,2-diacyl-sn-glycero-3-phosphocholine <=> a monoacyl-sn-glycero-3-phosphocholine + 2-(acylamino)ethyl fatty acid (rxn51927)
- a 1,2-diacyl-sn-glycero-3-phosphocholine + a 1,2-diacyl-sn-glycero-3-phosphoethanolamine <=> H+ + N-acyl-1,2-diacyl-sn-glycero-3-phosphoethanolamine + a monoacyl-sn-glycero-3-phosphocholine (rxn51954)
- H2O + a 1,2-diacyl-sn-glycero-3-phosphocholine <=> Carboxylic acid + H+ + a monoacyl-sn-glycero-3-phosphocholine (rxn51956)
- a 2-acylglycerol + a 1,2-diacyl-sn-glycero-3-phosphocholine <=> a 1,2-diacylglycerol + a monoacyl-sn-glycero-3-phosphocholine (rxn51974)
- Glycerophosphocholine + an acyl-CoA <=> CoA + a monoacyl-sn-glycero-3-phosphocholine (rxn54473)
Consumed in:
- H2O + a monoacyl-sn-glycero-3-phosphocholine <=> H+ + Phosphocholine + Diacylglycerides (rxn53061)